MNXR176112: phosphatidylinositol phosphate synthase

Reaction: CMP (MNXM1103302) + H(+) (MNXM1) + CPD-177 (MNXM507025) = 1D-myo-inositol 3-phosphate (MNXM1364686) + CDPDIACYLGLYCEROL (MNXM732257)
Mass and charge balanced.
Compounds:
- CMP (MNXM1103302; chebi:60377), C9H12N3O8P, charge -2, SMILES NC1=NC(=O)N([C@@H]2O[C@H](COP(=O)([O-])[O-])[C@@H](O)[C@H]2O)C=C1
- H(+) (MNXM1; mnx:PROTON), H, charge 1, SMILES [H+]
- CPD-177 (MNXM507025; seedM:cpd24354), C11H15O16P2*2, charge -3, SMILES [*]C(=O)OC[C@H](COP(=O)([O-])O[C@@H]1[C@H](O)[C@H](OP(=O)([O-])[O-])[C@@H](O)[C@H](O)[C@H]1O)OC([*])=O
- 1D-myo-inositol 3-phosphate (MNXM1364686; chebi:58401), C6H11O9P, charge -2, SMILES O=P([O-])([O-])O[C@@H]1[C@@H](O)[C@H](O)[C@@H](O)[C@H](O)[C@@H]1O
- CDPDIACYLGLYCEROL (MNXM732257; seedM:cpd22517), C14H17N3O15P2*2, charge -2, SMILES [*]C(=O)OC[C@H](COP(=O)([O-])OP(=O)([O-])OC[C@H]1O[C@@H](N2C=CC(N)=NC2=O)[C@H](O)[C@@H]1O)OC([*])=O

The same reaction in each source database:
- ModelSEED rxn22011 (phosphatidylinositol phosphate synthase; RXN-11639.c): Inositol 3-phosphate + CDPDIACYLGLYCEROL = CMP + H+ + CPD-177
- ModelSEED rxn22012 (phosphatidylinositol phosphate synthase; RXN-11639.p): Inositol 3-phosphate + CDPDIACYLGLYCEROL = CMP + H+ + CPD-177
